S-adenosyl-L-methionine salvage II

Organism: Arabidopsis thaliana
Source: AraCyc PMN 17

Steps:
1. S-adenosyl-L-homocysteine + H2O => L-homocysteine + adenosine (EC 3.13.2.1; ADENOSYLHOMOCYSTEINASE-RXN)
   enzyme: adenosylhomocysteinase, encoded by AT4G13940, AT3G23810
2. 5-methyltetrahydropteroyl tri-L-glutamate + L-homocysteine => tetrahydropteroyl tri-L-glutamate + L-methionine (EC 2.1.1.14; HOMOCYSMET-RXN)
   enzyme: methionine synthase, encoded by AT3G03780; evidence: PMID 15024005. Note: Arabidopsis contains three isoforms of methionine synthase, one located in the chloroplast and involved in de novo methionine synthesis (AtMS3), and the other two in the cytosol which are involved in the SAM cycle (AtMS1 and AtMS2). The vitamin B12-independent methionine synthases AtMS1 and AtMS2 have a clear substrate preference with polyglutamate forms of 5-methyltetrahydrofolate as the methyl donor. The monoglutamate form is not efficiently accepted.
   enzyme: 5-methyltetrahydropteroyltriglutamate:homocysteine S-methyltransferase, encoded by AT5G17920; evidence: PMID 15024005. Note: Arabidopsis contains three isoforms of methionine synthase, one located in the chloroplast and involved in de novo methionine synthesis (AtMS3), and the other two in the cytosol which are involved in the SAM cycle (AtMS1 and AtMS2). The vitamin B12-independent methionine synthases AtMS1 and AtMS2 have a clear substrate preference with polyglutamate forms of 5-methyltetrahydrofolate as the methyl donor. The monoglutamate form is not efficiently accepted.
3. ATP + L-methionine + H2O => S-adenosyl-L-methionine + phosphate + pyrophosphate (EC 2.5.1.6; S-ADENMETSYN-RXN)
   enzyme: methionine adenosyltransferase, encoded by AT3G17390, AT2G36880, AT4G01850

Genes (9): HOG1, SAHH2, MS2, ATMS1, MTO3, MAT3, SAM-2, SAM1, MS3

Identifier: PWY-5041
Pathway class: S-adenosyl-L-methionine Biosynthesis
Linked pathways: L-methionine -> L-homomethionine biosynthesis
References: PMID 15024005, 11418110, 18815415, 15215334

Summary:
Supporting evidence for this pathway in Arabidopsis thaliana col: This pathway is on the list of Common Viridiplantae Pathways (CVP) generated for the COMET project, which includes pathways that are thought to be present in all or most Viridiplantae species including algae. All UPP pathways are automatically imported into databases regardless of Pathologic predictions. Summary from MetaCyc: About 20% of the L-methionine pool is used as a building block of proteins. The rest is converted to S-adenosyl-L-methionine (SAM), the major methyl donor in the cell. When SAM donates its methyl group, it is converted to S-adenosyl-L-homocysteine. This molecule can be recycled back to SAM via the S-adenosyl-L-methionine cycle, also known as the activated methyl cycle (AMC). There are two main variations of this pathway, one found mostly in prokaryotes, while the other is found predominantly, but not exclusively, in eukaryotes (for example, it operates in Mycobacterium tuberculosis [PMID 18815415]. The main difference between the variants is the processing of S-adenosyl-L-homocysteine (SAH), the immediate product of the methylation reactions. In the first pathway (described in S-adenosyl-L-methionine salvage I) SAH is first hydrolyzed to S-ribosyl-L-homocysteine by EC 3.2.2.9, followed by conversion to L-homocysteine by EC 4.4.1.21. In the second pathway, which is described in S-adenosyl-L-methionine salvage II, SAH is hydrolyzed to L-homocysteine in a single step, catalyzed by EC 3.13.2.1. The cycle continues with the methylation of L-homocysteine to L-methionine using a methyl group from a methylated folate. In some organisms, including Homo sapiens, this reaction is catalyzed by a cobalamin-dependent methionine synthase (EC 2.1.1.13). In other organisms, such as Bacillus subtilis, the reaction is catalyzed by a G18NG-10711-MONOMER (EC 2.1.1.14). Yet some organisms, such as Escherichia coli and Corynebacterium glutamicum, have both enzymes, as described in the pathway L-methionine biosynthesis III. In Escherichia coli the reaction catalyzed by the B12-dependent enzyme is more than 100-fold faster than the reaction catalyzed by the B12-independent isoenzyme [PMID 15215334]. Finally, the cycle is completed with the regeneration of SAM by S-adenosylmethionine synthetase. About S-adenosylhomocysteine hydrolase: While the reaction catalyzed by this enzyme is reversible, the equilibrium favors the synthesis of S-adenosyl-L-homocysteine. Thus the removal of the hydrolysis product L-homocysteine is critical for the continuous operation of the cycle. This is achieved by the efficient conversion of L-homocysteine to L-methionine via methionine synthase.
